2-nitrosofluorene
Homo sapiens, Comparative Toxicogenomics Database, MeSH C012458

2-nitrosofluorene results in decreased activity of protein:
- NAT2 (PMID 19842618)
